A KEGG ortholog group

## Functional classification
KEGG Orthology (KO) > Not Included in Pathway or Brite > Poorly characterized > Function unknown

The ortholog described above: uncharacterized protein
KEGG ortholog K07220

## Genes in model organisms
Bacillus subtilis subsp. subtilis 168: ykaA
Pseudomonas aeruginosa PAO1: PA5208

## Cross-references
COG: COG1392
